CHRNA3
Organism: Homo sapiens
Protein name: Neuronal acetylcholine receptor subunit alpha-3

Ligands in cell-cell communication lists:
SLURP2 (Secreted Ly-6/uPAR domain-containing protein 2): listed by CellChatDB (via LIANA), CellChatDB v2, Cellinker (via LIANA), ConnectomeDB2025, LIANA consensus, NicheNet v2, OmniPath ligrecextra; SLURP signalling; secreted signaling; KEGG: hsa04080; PMID 27485575
SLURP1 (Secreted Ly-6/uPAR-related protein 1): listed by CellChatDB (via LIANA), CellChatDB v2, Cellinker (via LIANA), LIANA consensus, NicheNet v2, OmniPath ligrecextra; SLURP signalling; secreted signaling; KEGG: hsa04080; PMID 29192197
Acetylcholine: listed by MEBOCOST, MetaLinksDB; metabolite receptor; metabolite activation
Ach (made or released through CHAT+SLC18A3): listed by NeuronChatDB; Neurotransmitter